Interaction mechanism between GM and CRC and the regulatory role of immunotherapy
Decoding the gut microbiota-immune dialogue: from bidirectional axis to therapeutic applications. Yufang Liu, et al. J Nanobiotechnology. 2026;24(NA). PMC13200409, F3

The interaction mechanism between GM and CRC and the regulatory role of immunotherapy. The occurrence and progression of CRC are influenced by a multitude of factors, including GM imbalance, colonization by specific pathogenic bacteria, the release of virulence factors, and microbe-related carcinogenic mechanisms. The GM contribute to CRC development through dual mechanisms that both promote and inhibit cancer. Pathogenic bacteria, such as F. nucleatum, ETBF and Streptococcus species, compromise the gut barrier by secreting toxins like BFT. These actions activate signaling pathways, including STAT3/ZEB2 to promote EMT, inhibit the cGAS-IFN-β pathway, and drive metabolic reprogramming via metabolites such as succinic acid and indole derivatives (IDAs). Consequently, this weakens CD8+ T cell functionality and induces therapeutic resistance. Conversely, beneficial bacteria, such as L. johnsonii and C. sporogenes, enhance CD8+ T cells activity through tryptophan metabolism, producing IPA, thereby improving the efficacy of ICB therapy. Additionally, tissue-resident bacteria, such as Rg and Bp, maintain the immune surveillance capabilities of CD8+ T cells by degrading Lyso-glycerophospholipids. Created in https://BioRender.com

Text mining of the figure suggests these Homo sapiens genes: MUC2, METTL14, TLR4, AHR, SUCNR1, CDH1, STAT3, ZEB2, EZH2, NFAT5, HDAC3, TCF7, TCF4, CGAS, PHF5A, GPX4, NANOG, KAT2A, CCL5, CXCL10
